Curated chemical-gene interactions, Comparative Toxicogenomics Database
Organism: Coturnix japonica

The compound results in increased expression of mRNA:
- RARB (PMID 9786419)

Compound: Alitretinoin (MeSH D000077556)
